SBML model, repository ICB-DCM/solverstudy: nakakuki2

Organism: Homo sapiens

Compartments: compartment (size 1) GO:0005623

Species
- DUSP: initial 0; UniProt P28562 DUSP1; UniProt Q05923 DUSP2; UniProt Q13115 DUSP4; UniProt Q16690 DUSP5; UniProt Q9Y6W6 DUSP10; UniProt Q13202 DUSP8; Reactome REACT_12976.1; InterPro IPR014393
- cFOS: initial 0; Reactome REACT_21788.1; UniProt P01100 FOS
- cFOSmRNA: symbol cFOSm; initial 0; UniProt P01100 FOS; Reactome REACT_21788.1
- cFOS preRNA: symbol cFOSp; initial 0; KEGG hsa:2353; Reactome REACT_21788.1
- pRSKn: initial 0; Reactome REACT_13229.1
- pc-FOS: symbol pcFOS; initial 0; Reactome REACT_21988.1; UniProt P01100 FOS
- ppERK(cytosol): symbol ppERKc; initial 0; fixed; Reactome REACT_3037; Reactome REACT_2640; KEGG C00562
- ppERK(nucleus): symbol ppERKn; initial 0; Reactome REACT_13301.1; UniProt P27361 MAPK3; UniProt P28482 MAPK1; KEGG C00562
- x1: initial 0
- x2: initial 0

Reactions
1. 1 PhIM 1: (nothing) => x1
   rate = compartment * ((-x1) / tau1 + K1 * L / tau1)
   GO:0000187
2. 1 PhIM 2: (nothing) => x2
   rate = compartment * ((-x2) / tau2 + K2 * L / tau2)
   GO:0043407
3. 2a ppERKn: (nothing) => ppERK(nucleus)
   modifiers: DUSP, ppERK(cytosol)
   rate = compartment * (k1 * ppERKc - k2 * ppERKn - k3 * DUSP * ppERKn)
   with k3 = 14, k2 = 50, k1 = 15
   GO:0000189, GO:0017017, Reactome REACT_1866, Reactome REACT_487, Reactome REACT_12439
4. 2b DUSP: (nothing) => DUSP
   modifier: ppERK(nucleus) (raises the rate)
   rate = compartment * k * ppERKn
   with k = 1
   GO:0004707
5. 3 pRSKn: (nothing) => pRSKn
   modifier: ppERK(nucleus)
   rate = compartment * (k4 * ppERKn - k5 * pRSKn)
   with k5 = 0.15, k4 = 0.1
   Reactome REACT_20562, Reactome REACT_20510.1
6. 4 cFOSp: (nothing) => cFOS preRNA
   modifiers: pRSKn, ppERK(nucleus)
   rate = compartment * ((ppERKn * pRSKn)^n / (k6^n + (ppERKn * pRSKn)^n) - k7 * cFOSp)
   with n = 1.1, k6 = 0.13
   GO:0009299
7. 5 cFOSm: (nothing) => cFOSmRNA
   modifier: cFOS preRNA (raises the rate)
   rate = compartment * (k7 * cFOSp - k8 * cFOSm)
   with k8 = 0.08
   GO:0006397
8. 6 cFOS: (nothing) => cFOS
   modifiers: pc-FOS, ppERK(cytosol), cFOSmRNA
   rate = compartment * (k9 * cFOSm - k10 * cFOS - k11 * cFOS * ppERKc + k13 * pcFOS)
   with k9 = 0.3, k10 = 0.3
   GO:0006412
9. 7 pcFOS: (nothing) => pc-FOS
   modifiers: ppERK(cytosol), cFOS
   rate = compartment * (k11 * cFOS * ppERKc - k12 * pcFOS - k13 * pcFOS)
   with k12 = 0.001
   EC 2.7.11.24, Reactome REACT_21251

Rules and equations
- ppERKc = x1 - x2

Parameters
K1 = 1.09; K2 (K) = 2.89; L = 1; k11 = 0.11; k13 = 0.06; k7 = 0.5; tau1 = 3.07; tau2 (tau) = 472